CMPciliatine (cpd03379) in ModelSEED biochemistry

formula C11H19N4O10P2, charge -1, mass 429.0; SMILES Nc1ccn([C@@H]2O[C@H](COP(=O)([O-])OP(=O)([O-])CC[NH3+])[C@@H](O)[C@H]2O)c(=O)n1; InChIKey FBADRUOBFLBKJQ-PEBGCTIMSA-M

Synonyms: CMP-(2-aminoethyl)phosphonate; CMP-2-aminoethylphosphonate; CMP-AEP; cytidine 5'-monophospho-(2-aminoethyl)phosphonate

KEGG C05673; MetaCyc CPD-23218; BiGG cmp2amep

Formed in:
- CTP + Ciliatine <=> PPi + CMPciliatine (rxn02961, EC 2.7.7.14)
Consumed in:
- Ceramide + CMPciliatine <=> CMP + H+ + Ceramide ciliatine (rxn03369, EC 2.7.8.-)
- CMPciliatine + 1,2-Diacyl-sn-glycerol <=> CMP + H+ + Diacylglyceryl-2-aminoethylphosphonate (rxn06811, EC 2.7.8.1)
- Alcohol + CMPciliatine <=> CMP + H+ (rxn59031)